Relations of Homo sapiens BYSL in Comparative Toxicogenomics Database, through Pathway Commons
Pathway Commons computed the links between genes from records about chemicals. Many just mean that two genes share a chemical or a treatment in the cited papers.

BYSL has its expression controlled by FGF2 [PMID 37664457].
BYSL is affected by 17beta-estradiol [PMID 23019147, 31614463]; Arsenic [PMID 25304211]; CGP 52608 [PMID 28238834]; FR900359 [PMID 37730182]; Lactic Acid [PMID 30851411]; N(alpha)-methyl-L-tryptophan [PMID 31054353]; Selenium [PMID 19244175]; aflatoxin B1 [PMID 19770486, 20106945, 22100608, 27153756]; all-trans-retinoic acid [PMID 23724009, 33167477]; aristolochic acid A [PMID 33212167]; benzo[a]pyrene [PMID 19770486, 20106945, 26238291, 27901495]; bisphenol A [PMID 31601247, 37567409]; coumarin [PMID 35688186]; cyclosporin A [PMID 20106945, 25562108]; fulvestrant [PMID 31601247]; hexadecanoic acid [PMID 28073184]; ivermectin [PMID 32959892]; nickel atom [PMID 24768652, 25583101]; ozone [PMID 35430440]; perfluorononanoic acid [PMID 32588087]; phenobarbital [PMID 19159669]; ribonucleotide; temozolomide [PMID 31758290]; urethane [PMID 28818685].
BYSL is in a complex with RORA.